Left side:
- an N-(34-hydroxytetratriacontenoyl)-sphing-4-enine [N-(ω-hydroxytetratriacontenoyl)sphingosine]: CHEBI:157646; formula C52H101NO4, charge 0; SMILES CCCCCCCCCCCCC/C=C/[C@@H](O)[C@H](CO)NC(=O)[1*]CO
- a (9Z,12Z)-octadecadienoyl-containing triacyl-sn-glycerol [linoleoyl containing 1,2,3-triacyl-sn-glycerol]: CHEBI:144774; formula C23H36O6R2, charge 0; SMILES [1*]C(=O)OC[C@H](COC([3*])=O)OC([2*])=O
Right side:
- an N-(34-(9Z,12Z-octadecadienoyloxy)-tetratriacontenoyl)-sphing-4-enine [N-(ω-linoleoyloxy-tetratriacontenoyl)sphingosine]: CHEBI:157656; formula C70H131NO5, charge 0; SMILES CCCCC/C=C\C/C=C\CCCCCCCC(=O)OC[1*]C(=O)N[C@@H](CO)[C@H](O)/C=C/CCCCCCCCCCCC
- a diacylglycerol [diglyceride]: CHEBI:18035; formula C5H6O5R2, charge 0; SMILES *OCC(CO*)O*
Reaction SMILES (left to right): CCCCCCCCCCCCC/C=C/[C@@H](O)[C@H](CO)NC(=O)[1*]CO.[1*]C(=O)OC[C@]([H])(COC([3*])=O)OC([2*])=O>>CCCCC/C=C\C/C=C\CCCCCCCC(=O)OC[1*]C(=O)N[C@@H](CO)[C@H](O)/C=C/CCCCCCCCCCCC.*OCC(CO*)O*
Status: approved, chemically balanced.

Enzymes curated in Swiss-Prot (2 proteins, 2 organisms):
- Homo sapiens (Human): PNPLA1, Omega-hydroxyceramide transacylase (Q8N8W4; physiological direction left-to-right; by similarity)
- Mus musculus (Mouse): Pnpla1, Omega-hydroxyceramide transacylase (Q3V1D5; physiological direction left-to-right; curator inference; PMID:28248300)

Literature: PMID:28248300

These participants make up RHEA:65672: an N-(34-hydroxytetratriacontenoyl)-sphing-4-enine + a (9Z,12Z)-octadecadienoyl-containing triacyl-sn-glycerol = an N-(34-(9Z,12Z-octadecadienoyloxy)-tetratriacontenoyl)-sphing-4-enine + a diacylglycerol
Gene Ontology function: GO:0106341 omega-hydroxyceramide transacylase activity
Specific form of: an N-(omega-hydroxy-ultra-long chain fatty acyl)-sphing-4-enine + a (9Z,12Z)-octadecadienoyl-containing triacyl-sn-glycerol = an N-(omega-(9Z,12Z-octadecadienoyloxy)-ultra-long chain fatty acyl)-sphing-4-enine + a diacylglycerol (RHEA:65692)
